14-(N,N-dimethylvalyloxy)paspalinine biosynthetic gene cluster (FunBGCs FBGC00485)

Organism: Aspergillus nomiae NRRL 13137
Core enzymes: NRPS

Genes, in cluster order
- nomN (ANOM_010544; XP_015402184.1): nonribosomal peptide synthetase NomN
- nomT: methyltransferase NomT
- nomR (ANOM_010545; XP_015402183.1): cytochrome P450 monooxygenase NomR

References: PMID 35315670, doi:10.1021/acs.orglett.2c00473